Four genes (RAC2, CXCR4, CXCL2, and CCL18) were significantly enriched in the chemokine signaling pathway
Identification of key pathways and core genes involved in atherosclerotic plaque progression. Rong Yang, et al. Ann Transl Med. 2021 Feb;9(3):267. PMC7940950, F2

Four genes (RAC2, CXCR4, CXCL2, and CCL18) were significantly enriched in the chemokine signaling pathway. RAC means RAC2; Chemokine means CXCL2 and CCL18; Chemokine R means CXCR4.

Possible Homo sapiens genes, matched automatically to the figure's text: SHE, BAD, RER1, DOCK2, ITK, RHOA, CRK, BAP1
